Caption: The pathway diagram of fatty acid, amino acids biosynthesis, and TCA cycle with heat map of corresponding DEGs. The a and b indicate the relative expression of DEGs in groups with tryptone supplementation vs that in groups without tryptone supplementation after incubation for 24 h and 48 h, respectively. The log2fold change was colored and represents the ratio of gene expression level between the groups with and without tryptone supplementation
Paper: Genomic and transcriptomic analysis of yield enhancement mechanism of lipopeptide iturin W by tryptone supplementation. Jiao Chen, et al. Microbiol Spectr. 2026 Jan;14(1). PMC12772274, F5
Pathway figure: Pathway diagram of fatty acid, amino acids biosynthesis, and TCA cycle with heat map of corresponding DEGs
